1-Pyrroline-5-carboxylate (cpd02431) in ModelSEED biochemistry

formula C5H6NO2, charge -1, mass 112.0; SMILES O=C([O-])[C@@H]1CCC=N1; InChIKey DWAKNKKXGALPNW-BYPYZUCNSA-M

Synonyms: (2S)-3,4-dihydro-2H-pyrrole-2-carboxylate; (S)-1-pyrroline-5-carboxylate; (S)-1-Pyrroline-5-carboxylate; L-1-Pyrroline-5-carboxylate; L-1-pyrroline-5-carboxylate; L-delta1-pyrroline-5-carboxylate; S-1-pyrroline-5-carboxylate; delta-1-pyrroline-5-carboxylate

KEGG C03912; MetaCyc L-DELTA1-PYRROLINE_5-CARBOXYLATE; ChEBI 17388; BiGG 1pyr5c

Formed in:
- L-Glutamate5-semialdehyde <=> H2O + H+ + 1-Pyrroline-5-carboxylate (rxn02374)
- L-Proline + A <=> 1-Pyrroline-5-carboxylate + AH2 (rxn05947, EC 1.5.99.8)
- L-Proline + Ubiquinone-8 => H+ + 1-Pyrroline-5-carboxylate + Ubiquinol-8 (rxn13741, EC 1.5.1.2)
- 2-Oxoglutarate + Ornithine <=> H2O + L-Glutamate + H+ + 1-Pyrroline-5-carboxylate (rxn15055, EC 2.6.1.13)
- O2 + 2-Oxoglutarate + L-Arginine => H2O + CO2 + Succinate + H+ + 1-Pyrroline-5-carboxylate + Guanidine (rxn16627, EC 1.14.11.34, 1.14.20.7)
- L-Proline + NAD-P-OR-NOP <=> 2 H+ + 1-Pyrroline-5-carboxylate + NADH-P-OR-NOP (rxn20650, EC 1.5.1.2)
- 3 O2 + 3 2-Oxoglutarate + L-Arginine + 3 H+ => 3 H2O + 7 CO2 + Succinate + 1-Pyrroline-5-carboxylate + 2 Ethylene + Guanidine (rxn22979)
- L-hydroxyarginine => H2O + H+ + 1-Pyrroline-5-carboxylate + Guanidine (rxn22980)
- L-Proline + Acceptor <=> H+ + 1-Pyrroline-5-carboxylate + Donor-H2 (rxn24693, EC 1.5.99.8)
- NADPH + H+ + Glutamate 5 Phosphate <=> H2O + NADP + Phosphate + 1-Pyrroline-5-carboxylate (rxn33945, EC 1.2.1.41)
- 1-Pyrroline-5-carboxylate [inside] <=> 1-Pyrroline-5-carboxylate [outside] (rxn34140)
- L-Proline + C15602 <=> 1-Pyrroline-5-carboxylate + p-Hydroquinone (rxn39286, EC 1.5.5.2)
- L-Hydroxyarginine => H2O + H+ + 1-Pyrroline-5-carboxylate + Guanidine (rxn39995)
- L-Proline + Ubiquinones <=> H+ + 1-Pyrroline-5-carboxylate + Ubiquinols (rxn40862, EC 1.5.5.2)
- L-Proline + ETR-Quinones <=> H+ + 1-Pyrroline-5-carboxylate + ETR-Quinols (rxn41295)
- trans-4-Hydroxy-L-proline <=> H2O + H+ + 1-Pyrroline-5-carboxylate (rxn42623, EC 4.2.1.172)
- beta-Hydroxyarginine => H2O + H+ + 1-Pyrroline-5-carboxylate + Guanidine (rxn44267)
- L-Proline + a_quinone <=> H+ + 1-Pyrroline-5-carboxylate + a quinol (rxn49572)
- L-Proline + a ubiquinone <=> H+ + 1-Pyrroline-5-carboxylate + a ubiquinol (rxn51544)
- L-Proline [inside] + ETR-Quinones [outside] <=> H+ [inside] + 1-Pyrroline-5-carboxylate [inside] + ETR-Quinols [outside] (rxn58625)
- L-Proline [inside] + Ubiquinones [outside] <=> H+ [inside] + 1-Pyrroline-5-carboxylate [inside] + Ubiquinols [outside] (rxn58631)
Consumed in:
- 2 H2O + NAD + 1-Pyrroline-5-carboxylate => NADH + L-Glutamate + H+ (rxn00503, EC 1.5.1.12)
- 2 H2O + NADP + 1-Pyrroline-5-carboxylate => NADPH + L-Glutamate + H+ (rxn00504, EC 1.5.1.12)
- NADH + 2 H+ + 1-Pyrroline-5-carboxylate => NAD + L-Proline (rxn00929, EC 1.5.1.2)
- NADPH + 2 H+ + 1-Pyrroline-5-carboxylate => NADP + L-Proline (rxn00931, EC 1.5.1.2)
- H+ + FADH2 + 1-Pyrroline-5-carboxylate => FAD + L-Proline (rxn09188, EC 1.5.99.8)
- 1-Pyrroline-5-carboxylate => L-Glutamate5-semialdehyde (rxn11220)
- 2 H2O + 1-Pyrroline-5-carboxylate + NAD-P-OR-NOP <=> L-Glutamate + H+ + NADH-P-OR-NOP (rxn22005, EC 1.5.1.12)
- H2O + H+ + Malonyl-CoA + 1-Pyrroline-5-carboxylate => CoA + CO2 + (2S,5S)-trans-Carboxymethylproline (rxn25258, EC 2.3.1.226)
- NAD + 1-Pyrroline-5-carboxylate => NADH + L-Glutamate (rxn31050)
- NADP + 1-Pyrroline-5-carboxylate => NADPH + L-Glutamate (rxn31051)
- NADPH + 2 H+ + 1-Pyrroline-5-carboxylate => NADP + Proline (rxn33946, EC 1.5.1.2)
- 3 H+ + 1-Pyrroline-5-carboxylate + 2 e- <=> L-Proline (rxn43768)
- 2 ATP + S-Adenosyl-L-methionine + L-Arginine + 1-Pyrroline-5-carboxylate => H2O + 2 PPi + 2 AMP + S-Adenosyl-homocysteine + 2 H+ + 2-[3-(2-methyl-1-oxopyrrolo[1,2-a]pyrazin-3-yl)propyl]guanidine (rxn46402)
- 3 H+ [inside] + 1-Pyrroline-5-carboxylate [inside] + 2 e- [outside] <=> L-Proline [inside] (rxn59245)